3-oxo-eicosatrienoyl [acp] (cpd22080) in ModelSEED biochemistry

Synonyms: 3-oxo-linolenoyl-acp

MetaCyc 3-oxo-linolenoyl-acp

Formed in:
- Malonyl-acyl-carrierprotein- + a linolenoyl [acp] <=> CO2 + ACP + 3-oxo-eicosatrienoyl [acp] (rxn23296)
Consumed in:
- H+ + 3-oxo-eicosatrienoyl [acp] + NADH-P-OR-NOP <=> 3-hydroxy-eicosatrienoyl [acp] + NAD-P-OR-NOP (rxn23297, EC 1.1.1.100)